ZSCAN22: pathway-derived functional interactions
Reactome functional interaction network. Organism: Homo sapiens.

- ZSCAN22 is acted on by [expression control] ETS1, GABPA, SIX5.